Organism: Bos taurus

Pathways
De Novo Triacylglycerol Biosynthesis TG(18:1(9Z)/18:3(9Z,12Z,15Z)/18:4(6Z,9Z,12Z,15Z)) (SMP0075191); De Novo Triacylglycerol Biosynthesis TG(18:1(9Z)/18:3(9Z,12Z,15Z)/20:0) (SMP0075192); De Novo Triacylglycerol Biosynthesis TG(18:1(9Z)/18:3(9Z,12Z,15Z)/20:1(11Z)) (SMP0075193); De Novo Triacylglycerol Biosynthesis TG(18:1(9Z)/18:3(9Z,12Z,15Z)/20:2(11Z,14Z)) (SMP0075194); De Novo Triacylglycerol Biosynthesis TG(18:1(9Z)/18:3(9Z,12Z,15Z)/20:3(5Z,8Z,11Z)) (SMP0075195); De Novo Triacylglycerol Biosynthesis TG(18:1(9Z)/18:3(9Z,12Z,15Z)/20:3(8Z,11Z,14Z)) (SMP0075196); De Novo Triacylglycerol Biosynthesis TG(18:1(9Z)/18:3(9Z,12Z,15Z)/20:4(5Z,8Z,11Z,14Z)) (SMP0075197); De Novo Triacylglycerol Biosynthesis TG(18:1(9Z)/18:3(9Z,12Z,15Z)/20:4(8Z,11Z,14Z,17Z)) (SMP0075198); De Novo Triacylglycerol Biosynthesis TG(18:1(9Z)/18:3(9Z,12Z,15Z)/20:5(5Z,8Z,11Z,14Z,17Z)) (SMP0075199); De Novo Triacylglycerol Biosynthesis TG(18:1(9Z)/18:3(9Z,12Z,15Z)/22:0) (SMP0075200); De Novo Triacylglycerol Biosynthesis TG(18:1(9Z)/18:3(9Z,12Z,15Z)/22:1(13Z)) (SMP0075201); De Novo Triacylglycerol Biosynthesis TG(18:1(9Z)/18:3(9Z,12Z,15Z)/22:2(13Z,16Z)) (SMP0075202); De Novo Triacylglycerol Biosynthesis TG(18:1(9Z)/18:3(9Z,12Z,15Z)/22:4(7Z,10Z,13Z,16Z)) (SMP0075203); De Novo Triacylglycerol Biosynthesis TG(18:1(9Z)/18:3(9Z,12Z,15Z)/22:5(4Z,7Z,10Z,13Z,16Z)) (SMP0075204); De Novo Triacylglycerol Biosynthesis TG(18:1(9Z)/18:3(9Z,12Z,15Z)/22:5(7Z,10Z,13Z,16Z,19Z)) (SMP0075205); De Novo Triacylglycerol Biosynthesis TG(18:1(9Z)/18:3(9Z,12Z,15Z)/22:6(4Z,7Z,10Z,13Z,16Z,19Z)) (SMP0075206); De Novo Triacylglycerol Biosynthesis TG(18:1(9Z)/18:3(9Z,12Z,15Z)/24:0) (SMP0075207); De Novo Triacylglycerol Biosynthesis TG(18:1(9Z)/18:3(9Z,12Z,15Z)/24:1(15Z)) (SMP0075208); De Novo Triacylglycerol Biosynthesis TG(18:1(9Z)/18:4(6Z,9Z,12Z,15Z)/18:4(6Z,9Z,12Z,15Z)) (SMP0075209); De Novo Triacylglycerol Biosynthesis TG(18:1(9Z)/18:4(6Z,9Z,12Z,15Z)/20:0) (SMP0075210); De Novo Triacylglycerol Biosynthesis TG(18:1(9Z)/18:4(6Z,9Z,12Z,15Z)/20:1(11Z)) (SMP0075211); De Novo Triacylglycerol Biosynthesis TG(18:1(9Z)/18:4(6Z,9Z,12Z,15Z)/20:2(11Z,14Z)) (SMP0075212); De Novo Triacylglycerol Biosynthesis TG(18:1(9Z)/18:4(6Z,9Z,12Z,15Z)/20:3(5Z,8Z,11Z)) (SMP0075213); De Novo Triacylglycerol Biosynthesis TG(18:1(9Z)/18:4(6Z,9Z,12Z,15Z)/20:3(8Z,11Z,14Z)) (SMP0075214); De Novo Triacylglycerol Biosynthesis TG(18:1(9Z)/18:4(6Z,9Z,12Z,15Z)/20:4(5Z,8Z,11Z,14Z)) (SMP0075215); De Novo Triacylglycerol Biosynthesis TG(18:1(9Z)/18:4(6Z,9Z,12Z,15Z)/20:4(8Z,11Z,14Z,17Z)) (SMP0075216); De Novo Triacylglycerol Biosynthesis TG(18:1(9Z)/18:4(6Z,9Z,12Z,15Z)/20:5(5Z,8Z,11Z,14Z,17Z)) (SMP0075217); De Novo Triacylglycerol Biosynthesis TG(18:1(9Z)/18:4(6Z,9Z,12Z,15Z)/22:0) (SMP0075218); De Novo Triacylglycerol Biosynthesis TG(18:1(9Z)/18:4(6Z,9Z,12Z,15Z)/22:1(13Z)) (SMP0075219); De Novo Triacylglycerol Biosynthesis TG(18:1(9Z)/18:4(6Z,9Z,12Z,15Z)/22:2(13Z,16Z)) (SMP0075220); De Novo Triacylglycerol Biosynthesis TG(18:1(9Z)/18:4(6Z,9Z,12Z,15Z)/22:4(7Z,10Z,13Z,16Z)) (SMP0075221); De Novo Triacylglycerol Biosynthesis TG(18:1(9Z)/18:4(6Z,9Z,12Z,15Z)/22:5(4Z,7Z,10Z,13Z,16Z)) (SMP0075222); De Novo Triacylglycerol Biosynthesis TG(18:1(9Z)/18:4(6Z,9Z,12Z,15Z)/22:5(7Z,10Z,13Z,16Z,19Z)) (SMP0075223); De Novo Triacylglycerol Biosynthesis TG(18:1(9Z)/18:4(6Z,9Z,12Z,15Z)/22:6(4Z,7Z,10Z,13Z,16Z,19Z)) (SMP0075224); De Novo Triacylglycerol Biosynthesis TG(18:1(9Z)/18:4(6Z,9Z,12Z,15Z)/24:0) (SMP0075225); De Novo Triacylglycerol Biosynthesis TG(18:1(9Z)/18:4(6Z,9Z,12Z,15Z)/24:1(15Z)) (SMP0075226); De Novo Triacylglycerol Biosynthesis TG(18:1(9Z)/20:0/20:0) (SMP0075227); De Novo Triacylglycerol Biosynthesis TG(18:1(9Z)/20:0/20:1(11Z)) (SMP0075228); De Novo Triacylglycerol Biosynthesis TG(18:1(9Z)/20:0/20:2(11Z,14Z)) (SMP0075229); De Novo Triacylglycerol Biosynthesis TG(18:1(9Z)/20:0/20:3(5Z,8Z,11Z)) (SMP0075230); De Novo Triacylglycerol Biosynthesis TG(18:1(9Z)/20:0/20:3(8Z,11Z,14Z)) (SMP0075231); De Novo Triacylglycerol Biosynthesis TG(18:1(9Z)/20:0/20:4(5Z,8Z,11Z,14Z)) (SMP0075232); De Novo Triacylglycerol Biosynthesis TG(18:1(9Z)/20:0/20:4(8Z,11Z,14Z,17Z)) (SMP0075233); De Novo Triacylglycerol Biosynthesis TG(18:1(9Z)/20:0/20:5(5Z,8Z,11Z,14Z,17Z)) (SMP0075234); De Novo Triacylglycerol Biosynthesis TG(18:1(9Z)/20:0/22:0) (SMP0075235); De Novo Triacylglycerol Biosynthesis TG(18:1(9Z)/20:0/22:1(13Z)) (SMP0075236); De Novo Triacylglycerol Biosynthesis TG(18:1(9Z)/20:0/22:2(13Z,16Z)) (SMP0075237); De Novo Triacylglycerol Biosynthesis TG(18:1(9Z)/20:0/22:4(7Z,10Z,13Z,16Z)) (SMP0075238); De Novo Triacylglycerol Biosynthesis TG(18:1(9Z)/20:0/22:5(4Z,7Z,10Z,13Z,16Z)) (SMP0075239); De Novo Triacylglycerol Biosynthesis TG(18:1(9Z)/20:0/22:5(7Z,10Z,13Z,16Z,19Z)) (SMP0075240); De Novo Triacylglycerol Biosynthesis TG(18:1(9Z)/20:0/22:6(4Z,7Z,10Z,13Z,16Z,19Z)) (SMP0075241); De Novo Triacylglycerol Biosynthesis TG(18:1(9Z)/20:0/24:0) (SMP0075242); De Novo Triacylglycerol Biosynthesis TG(18:1(9Z)/20:0/24:1(15Z)) (SMP0075243); De Novo Triacylglycerol Biosynthesis TG(18:1(9Z)/20:1(11Z)/20:1(11Z)) (SMP0075244); De Novo Triacylglycerol Biosynthesis TG(18:1(9Z)/20:1(11Z)/20:2(11Z,14Z)) (SMP0075245); De Novo Triacylglycerol Biosynthesis TG(18:1(9Z)/20:1(11Z)/20:3(5Z,8Z,11Z)) (SMP0075246); De Novo Triacylglycerol Biosynthesis TG(18:1(9Z)/20:1(11Z)/20:3(8Z,11Z,14Z)) (SMP0075247); De Novo Triacylglycerol Biosynthesis TG(18:1(9Z)/20:1(11Z)/20:4(5Z,8Z,11Z,14Z)) (SMP0075248); De Novo Triacylglycerol Biosynthesis TG(18:1(9Z)/20:1(11Z)/20:4(8Z,11Z,14Z,17Z)) (SMP0075249); De Novo Triacylglycerol Biosynthesis TG(18:1(9Z)/20:1(11Z)/20:5(5Z,8Z,11Z,14Z,17Z)) (SMP0075250); De Novo Triacylglycerol Biosynthesis TG(18:1(9Z)/20:1(11Z)/22:0) (SMP0075251); De Novo Triacylglycerol Biosynthesis TG(18:1(9Z)/20:1(11Z)/22:1(13Z)) (SMP0075252); De Novo Triacylglycerol Biosynthesis TG(18:1(9Z)/20:1(11Z)/22:2(13Z,16Z)) (SMP0075253); De Novo Triacylglycerol Biosynthesis TG(18:1(9Z)/20:1(11Z)/22:4(7Z,10Z,13Z,16Z)) (SMP0075254); De Novo Triacylglycerol Biosynthesis TG(18:1(9Z)/20:1(11Z)/22:5(4Z,7Z,10Z,13Z,16Z)) (SMP0075255); De Novo Triacylglycerol Biosynthesis TG(18:1(9Z)/20:1(11Z)/22:5(7Z,10Z,13Z,16Z,19Z)) (SMP0075256); De Novo Triacylglycerol Biosynthesis TG(18:1(9Z)/20:1(11Z)/22:6(4Z,7Z,10Z,13Z,16Z,19Z)) (SMP0075257); De Novo Triacylglycerol Biosynthesis TG(18:1(9Z)/20:1(11Z)/24:0) (SMP0075258); De Novo Triacylglycerol Biosynthesis TG(18:1(9Z)/20:1(11Z)/24:1(15Z)) (SMP0075259); De Novo Triacylglycerol Biosynthesis TG(18:1(9Z)/20:2(11Z,14Z)/20:2(11Z,14Z)) (SMP0075260); De Novo Triacylglycerol Biosynthesis TG(18:1(9Z)/20:2(11Z,14Z)/20:3(5Z,8Z,11Z)) (SMP0075261); De Novo Triacylglycerol Biosynthesis TG(18:1(9Z)/20:2(11Z,14Z)/20:3(8Z,11Z,14Z)) (SMP0075262); De Novo Triacylglycerol Biosynthesis TG(18:1(9Z)/20:2(11Z,14Z)/20:4(5Z,8Z,11Z,14Z)) (SMP0075263); De Novo Triacylglycerol Biosynthesis TG(18:1(9Z)/20:2(11Z,14Z)/20:4(8Z,11Z,14Z,17Z)) (SMP0075264); De Novo Triacylglycerol Biosynthesis TG(18:1(9Z)/20:2(11Z,14Z)/20:5(5Z,8Z,11Z,14Z,17Z)) (SMP0075265); De Novo Triacylglycerol Biosynthesis TG(18:1(9Z)/20:2(11Z,14Z)/22:0) (SMP0075266); De Novo Triacylglycerol Biosynthesis TG(18:1(9Z)/20:2(11Z,14Z)/22:1(13Z)) (SMP0075267); De Novo Triacylglycerol Biosynthesis TG(18:1(9Z)/20:2(11Z,14Z)/22:2(13Z,16Z)) (SMP0075268); De Novo Triacylglycerol Biosynthesis TG(18:1(9Z)/20:2(11Z,14Z)/22:4(7Z,10Z,13Z,16Z)) (SMP0075269); De Novo Triacylglycerol Biosynthesis TG(18:1(9Z)/20:2(11Z,14Z)/22:5(4Z,7Z,10Z,13Z,16Z)) (SMP0075270); De Novo Triacylglycerol Biosynthesis TG(18:1(9Z)/20:2(11Z,14Z)/22:5(7Z,10Z,13Z,16Z,19Z)) (SMP0075271); De Novo Triacylglycerol Biosynthesis TG(18:1(9Z)/20:2(11Z,14Z)/22:6(4Z,7Z,10Z,13Z,16Z,19Z)) (SMP0075272); De Novo Triacylglycerol Biosynthesis TG(18:1(9Z)/20:2(11Z,14Z)/24:0) (SMP0075273); De Novo Triacylglycerol Biosynthesis TG(18:1(9Z)/20:2(11Z,14Z)/24:1(15Z)) (SMP0075274); De Novo Triacylglycerol Biosynthesis TG(18:1(9Z)/20:3(5Z,8Z,11Z)/20:3(5Z,8Z,11Z)) (SMP0075275); De Novo Triacylglycerol Biosynthesis TG(18:1(9Z)/20:3(5Z,8Z,11Z)/20:3(8Z,11Z,14Z)) (SMP0075276); De Novo Triacylglycerol Biosynthesis TG(18:1(9Z)/20:3(5Z,8Z,11Z)/20:4(5Z,8Z,11Z,14Z)) (SMP0075277); De Novo Triacylglycerol Biosynthesis TG(18:1(9Z)/20:3(5Z,8Z,11Z)/20:4(8Z,11Z,14Z,17Z)) (SMP0075278); De Novo Triacylglycerol Biosynthesis TG(18:1(9Z)/20:3(5Z,8Z,11Z)/20:5(5Z,8Z,11Z,14Z,17Z)) (SMP0075279); De Novo Triacylglycerol Biosynthesis TG(18:1(9Z)/20:3(5Z,8Z,11Z)/22:0) (SMP0075280); De Novo Triacylglycerol Biosynthesis TG(18:1(9Z)/20:3(5Z,8Z,11Z)/22:1(13Z)) (SMP0075281); De Novo Triacylglycerol Biosynthesis TG(18:1(9Z)/20:3(5Z,8Z,11Z)/22:2(13Z,16Z)) (SMP0075282); De Novo Triacylglycerol Biosynthesis TG(18:1(9Z)/20:3(5Z,8Z,11Z)/22:4(7Z,10Z,13Z,16Z)) (SMP0075283); De Novo Triacylglycerol Biosynthesis TG(18:1(9Z)/20:3(5Z,8Z,11Z)/22:5(4Z,7Z,10Z,13Z,16Z)) (SMP0075284); De Novo Triacylglycerol Biosynthesis TG(18:1(9Z)/20:3(5Z,8Z,11Z)/22:5(7Z,10Z,13Z,16Z,19Z)) (SMP0075285); De Novo Triacylglycerol Biosynthesis TG(18:1(9Z)/20:3(5Z,8Z,11Z)/22:6(4Z,7Z,10Z,13Z,16Z,19Z)) (SMP0075286); De Novo Triacylglycerol Biosynthesis TG(18:1(9Z)/20:3(5Z,8Z,11Z)/24:0) (SMP0075287); De Novo Triacylglycerol Biosynthesis TG(18:1(9Z)/20:3(5Z,8Z,11Z)/24:1(15Z)) (SMP0075288); De Novo Triacylglycerol Biosynthesis TG(18:1(9Z)/20:3(8Z,11Z,14Z)/20:3(8Z,11Z,14Z)) (SMP0075289); De Novo Triacylglycerol Biosynthesis TG(18:1(9Z)/20:3(8Z,11Z,14Z)/20:4(5Z,8Z,11Z,14Z)) (SMP0075290); De Novo Triacylglycerol Biosynthesis TG(18:1(9Z)/20:3(8Z,11Z,14Z)/20:4(8Z,11Z,14Z,17Z)) (SMP0075291); De Novo Triacylglycerol Biosynthesis TG(18:1(9Z)/20:3(8Z,11Z,14Z)/20:5(5Z,8Z,11Z,14Z,17Z)) (SMP0075292); De Novo Triacylglycerol Biosynthesis TG(18:1(9Z)/20:3(8Z,11Z,14Z)/22:0) (SMP0075293); De Novo Triacylglycerol Biosynthesis TG(18:1(9Z)/20:3(8Z,11Z,14Z)/22:1(13Z)) (SMP0075294); De Novo Triacylglycerol Biosynthesis TG(18:1(9Z)/20:3(8Z,11Z,14Z)/22:2(13Z,16Z)) (SMP0075295); De Novo Triacylglycerol Biosynthesis TG(18:1(9Z)/20:3(8Z,11Z,14Z)/22:4(7Z,10Z,13Z,16Z)) (SMP0075296); De Novo Triacylglycerol Biosynthesis TG(18:1(9Z)/20:3(8Z,11Z,14Z)/22:5(4Z,7Z,10Z,13Z,16Z)) (SMP0075297); De Novo Triacylglycerol Biosynthesis TG(18:1(9Z)/20:3(8Z,11Z,14Z)/22:5(7Z,10Z,13Z,16Z,19Z)) (SMP0075298); De Novo Triacylglycerol Biosynthesis TG(18:1(9Z)/20:3(8Z,11Z,14Z)/22:6(4Z,7Z,10Z,13Z,16Z,19Z)) (SMP0075299); De Novo Triacylglycerol Biosynthesis TG(18:1(9Z)/20:3(8Z,11Z,14Z)/24:0) (SMP0075300); De Novo Triacylglycerol Biosynthesis TG(18:1(9Z)/20:3(8Z,11Z,14Z)/24:1(15Z)) (SMP0075301); De Novo Triacylglycerol Biosynthesis TG(18:1(9Z)/20:4(5Z,8Z,11Z,14Z)/20:4(5Z,8Z,11Z,14Z)) (SMP0075302); De Novo Triacylglycerol Biosynthesis TG(18:1(9Z)/20:4(5Z,8Z,11Z,14Z)/20:4(8Z,11Z,14Z,17Z)) (SMP0075303); De Novo Triacylglycerol Biosynthesis TG(18:1(9Z)/20:4(5Z,8Z,11Z,14Z)/20:5(5Z,8Z,11Z,14Z,17Z)) (SMP0075304); De Novo Triacylglycerol Biosynthesis TG(18:1(9Z)/20:4(5Z,8Z,11Z,14Z)/22:0) (SMP0075305); De Novo Triacylglycerol Biosynthesis TG(18:1(9Z)/20:4(5Z,8Z,11Z,14Z)/22:1(13Z)) (SMP0075306); De Novo Triacylglycerol Biosynthesis TG(18:1(9Z)/20:4(5Z,8Z,11Z,14Z)/22:2(13Z,16Z)) (SMP0075307); De Novo Triacylglycerol Biosynthesis TG(18:1(9Z)/20:4(5Z,8Z,11Z,14Z)/22:4(7Z,10Z,13Z,16Z)) (SMP0075308); De Novo Triacylglycerol Biosynthesis TG(18:1(9Z)/20:4(5Z,8Z,11Z,14Z)/22:5(4Z,7Z,10Z,13Z,16Z)) (SMP0075309); De Novo Triacylglycerol Biosynthesis TG(18:1(9Z)/20:4(5Z,8Z,11Z,14Z)/22:5(7Z,10Z,13Z,16Z,19Z)) (SMP0075310); De Novo Triacylglycerol Biosynthesis TG(18:1(9Z)/20:4(5Z,8Z,11Z,14Z)/22:6(4Z,7Z,10Z,13Z,16Z,19Z)) (SMP0075311); De Novo Triacylglycerol Biosynthesis TG(18:1(9Z)/20:4(5Z,8Z,11Z,14Z)/24:0) (SMP0075312); De Novo Triacylglycerol Biosynthesis TG(18:1(9Z)/20:4(5Z,8Z,11Z,14Z)/24:1(15Z)) (SMP0075313); De Novo Triacylglycerol Biosynthesis TG(18:1(9Z)/20:4(8Z,11Z,14Z,17Z)/20:4(8Z,11Z,14Z,17Z)) (SMP0075314); De Novo Triacylglycerol Biosynthesis TG(18:1(9Z)/20:4(8Z,11Z,14Z,17Z)/20:5(5Z,8Z,11Z,14Z,17Z)) (SMP0075315); De Novo Triacylglycerol Biosynthesis TG(18:1(9Z)/20:4(8Z,11Z,14Z,17Z)/22:0) (SMP0075316); De Novo Triacylglycerol Biosynthesis TG(18:1(9Z)/20:4(8Z,11Z,14Z,17Z)/22:1(13Z)) (SMP0075317); De Novo Triacylglycerol Biosynthesis TG(18:1(9Z)/20:4(8Z,11Z,14Z,17Z)/22:2(13Z,16Z)) (SMP0075318); De Novo Triacylglycerol Biosynthesis TG(18:1(9Z)/20:4(8Z,11Z,14Z,17Z)/22:4(7Z,10Z,13Z,16Z)) (SMP0075319); De Novo Triacylglycerol Biosynthesis TG(18:1(9Z)/20:4(8Z,11Z,14Z,17Z)/22:5(4Z,7Z,10Z,13Z,16Z)) (SMP0075320); De Novo Triacylglycerol Biosynthesis TG(18:1(9Z)/20:4(8Z,11Z,14Z,17Z)/22:5(7Z,10Z,13Z,16Z,19Z)) (SMP0075321); De Novo Triacylglycerol Biosynthesis TG(18:1(9Z)/20:4(8Z,11Z,14Z,17Z)/22:6(4Z,7Z,10Z,13Z,16Z,19Z)) (SMP0075322); De Novo Triacylglycerol Biosynthesis TG(18:1(9Z)/20:4(8Z,11Z,14Z,17Z)/24:0) (SMP0075323); De Novo Triacylglycerol Biosynthesis TG(18:1(9Z)/20:4(8Z,11Z,14Z,17Z)/24:1(15Z)) (SMP0075324); De Novo Triacylglycerol Biosynthesis TG(18:1(9Z)/20:5(5Z,8Z,11Z,14Z,17Z)/20:5(5Z,8Z,11Z,14Z,17Z)) (SMP0075325); De Novo Triacylglycerol Biosynthesis TG(18:1(9Z)/20:5(5Z,8Z,11Z,14Z,17Z)/22:0) (SMP0075326); De Novo Triacylglycerol Biosynthesis TG(18:1(9Z)/20:5(5Z,8Z,11Z,14Z,17Z)/22:1(13Z)) (SMP0075327); De Novo Triacylglycerol Biosynthesis TG(18:1(9Z)/20:5(5Z,8Z,11Z,14Z,17Z)/22:2(13Z,16Z)) (SMP0075328); De Novo Triacylglycerol Biosynthesis TG(18:1(9Z)/20:5(5Z,8Z,11Z,14Z,17Z)/22:4(7Z,10Z,13Z,16Z)) (SMP0075329); De Novo Triacylglycerol Biosynthesis TG(18:1(9Z)/20:5(5Z,8Z,11Z,14Z,17Z)/22:5(4Z,7Z,10Z,13Z,16Z)) (SMP0075330); De Novo Triacylglycerol Biosynthesis TG(18:1(9Z)/20:5(5Z,8Z,11Z,14Z,17Z)/22:5(7Z,10Z,13Z,16Z,19Z)) (SMP0075331); De Novo Triacylglycerol Biosynthesis TG(18:1(9Z)/20:5(5Z,8Z,11Z,14Z,17Z)/22:6(4Z,7Z,10Z,13Z,16Z,19Z)) (SMP0075332); De Novo Triacylglycerol Biosynthesis TG(18:1(9Z)/20:5(5Z,8Z,11Z,14Z,17Z)/24:0) (SMP0075333); De Novo Triacylglycerol Biosynthesis TG(18:1(9Z)/20:5(5Z,8Z,11Z,14Z,17Z)/24:1(15Z)) (SMP0075334); De Novo Triacylglycerol Biosynthesis TG(18:1(9Z)/22:0/22:0) (SMP0075335); De Novo Triacylglycerol Biosynthesis TG(18:1(9Z)/22:0/22:1(13Z)) (SMP0075336); De Novo Triacylglycerol Biosynthesis TG(18:1(9Z)/22:0/22:2(13Z,16Z)) (SMP0075337); De Novo Triacylglycerol Biosynthesis TG(18:1(9Z)/22:0/22:4(7Z,10Z,13Z,16Z)) (SMP0075338); De Novo Triacylglycerol Biosynthesis TG(18:1(9Z)/22:0/22:5(4Z,7Z,10Z,13Z,16Z)) (SMP0075339); De Novo Triacylglycerol Biosynthesis TG(18:1(9Z)/22:0/22:5(7Z,10Z,13Z,16Z,19Z)) (SMP0075340); De Novo Triacylglycerol Biosynthesis TG(18:1(9Z)/22:0/22:6(4Z,7Z,10Z,13Z,16Z,19Z)) (SMP0075341); De Novo Triacylglycerol Biosynthesis TG(18:1(9Z)/22:0/24:0) (SMP0075342); De Novo Triacylglycerol Biosynthesis TG(18:1(9Z)/22:0/24:1(15Z)) (SMP0075343); De Novo Triacylglycerol Biosynthesis TG(18:1(9Z)/22:1(13Z)/22:1(13Z)) (SMP0075344); De Novo Triacylglycerol Biosynthesis TG(18:1(9Z)/22:1(13Z)/22:2(13Z,16Z)) (SMP0075345); De Novo Triacylglycerol Biosynthesis TG(18:1(9Z)/22:1(13Z)/22:4(7Z,10Z,13Z,16Z)) (SMP0075346); De Novo Triacylglycerol Biosynthesis TG(18:1(9Z)/22:1(13Z)/22:5(4Z,7Z,10Z,13Z,16Z)) (SMP0075347); De Novo Triacylglycerol Biosynthesis TG(18:1(9Z)/22:1(13Z)/22:5(7Z,10Z,13Z,16Z,19Z)) (SMP0075348); De Novo Triacylglycerol Biosynthesis TG(18:1(9Z)/22:1(13Z)/22:6(4Z,7Z,10Z,13Z,16Z,19Z)) (SMP0075349); De Novo Triacylglycerol Biosynthesis TG(18:1(9Z)/22:1(13Z)/24:0) (SMP0075350); De Novo Triacylglycerol Biosynthesis TG(18:1(9Z)/22:1(13Z)/24:1(15Z)) (SMP0075351); De Novo Triacylglycerol Biosynthesis TG(18:1(9Z)/22:2(13Z,16Z)/22:2(13Z,16Z)) (SMP0075352); De Novo Triacylglycerol Biosynthesis TG(18:1(9Z)/22:2(13Z,16Z)/22:4(7Z,10Z,13Z,16Z)) (SMP0075353); De Novo Triacylglycerol Biosynthesis TG(18:1(9Z)/22:2(13Z,16Z)/22:5(4Z,7Z,10Z,13Z,16Z)) (SMP0075354); De Novo Triacylglycerol Biosynthesis TG(18:1(9Z)/22:2(13Z,16Z)/22:5(7Z,10Z,13Z,16Z,19Z)) (SMP0075355); De Novo Triacylglycerol Biosynthesis TG(18:1(9Z)/22:2(13Z,16Z)/22:6(4Z,7Z,10Z,13Z,16Z,19Z)) (SMP0075356); De Novo Triacylglycerol Biosynthesis TG(18:1(9Z)/22:2(13Z,16Z)/24:0) (SMP0075357); De Novo Triacylglycerol Biosynthesis TG(18:1(9Z)/22:2(13Z,16Z)/24:1(15Z)) (SMP0075358); De Novo Triacylglycerol Biosynthesis TG(18:1(9Z)/22:4(7Z,10Z,13Z,16Z)/22:4(7Z,10Z,13Z,16Z)) (SMP0075359); De Novo Triacylglycerol Biosynthesis TG(18:1(9Z)/22:4(7Z,10Z,13Z,16Z)/22:5(4Z,7Z,10Z,13Z,16Z)) (SMP0075360); De Novo Triacylglycerol Biosynthesis TG(18:1(9Z)/22:4(7Z,10Z,13Z,16Z)/22:5(7Z,10Z,13Z,16Z,19Z)) (SMP0075361); De Novo Triacylglycerol Biosynthesis TG(18:1(9Z)/22:4(7Z,10Z,13Z,16Z)/22:6(4Z,7Z,10Z,13Z,16Z,19Z)) (SMP0075362); De Novo Triacylglycerol Biosynthesis TG(18:1(9Z)/22:4(7Z,10Z,13Z,16Z)/24:0) (SMP0075363); De Novo Triacylglycerol Biosynthesis TG(18:1(9Z)/22:4(7Z,10Z,13Z,16Z)/24:1(15Z)) (SMP0075364); De Novo Triacylglycerol Biosynthesis TG(18:1(9Z)/22:5(4Z,7Z,10Z,13Z,16Z)/22:5(4Z,7Z,10Z,13Z,16Z)) (SMP0075365); De Novo Triacylglycerol Biosynthesis TG(18:1(9Z)/22:5(4Z,7Z,10Z,13Z,16Z)/22:5(7Z,10Z,13Z,16Z,19Z)) (SMP0075366); De Novo Triacylglycerol Biosynthesis TG(18:1(9Z)/22:5(4Z,7Z,10Z,13Z,16Z)/22:6(4Z,7Z,10Z,13Z,16Z,19Z)) (SMP0075367); De Novo Triacylglycerol Biosynthesis TG(18:1(9Z)/22:5(4Z,7Z,10Z,13Z,16Z)/24:0) (SMP0075368); De Novo Triacylglycerol Biosynthesis TG(18:1(9Z)/22:5(4Z,7Z,10Z,13Z,16Z)/24:1(15Z)) (SMP0075369); De Novo Triacylglycerol Biosynthesis TG(18:1(9Z)/22:5(7Z,10Z,13Z,16Z,19Z)/22:5(7Z,10Z,13Z,16Z,19Z)) (SMP0075370); De Novo Triacylglycerol Biosynthesis TG(18:1(9Z)/22:5(7Z,10Z,13Z,16Z,19Z)/22:6(4Z,7Z,10Z,13Z,16Z,19Z)) (SMP0075371); De Novo Triacylglycerol Biosynthesis TG(18:1(9Z)/22:5(7Z,10Z,13Z,16Z,19Z)/24:0) (SMP0075372); De Novo Triacylglycerol Biosynthesis TG(18:1(9Z)/22:5(7Z,10Z,13Z,16Z,19Z)/24:1(15Z)) (SMP0075373); De Novo Triacylglycerol Biosynthesis TG(18:1(9Z)/22:6(4Z,7Z,10Z,13Z,16Z,19Z)/22:6(4Z,7Z,10Z,13Z,16Z,19Z)) (SMP0075374); De Novo Triacylglycerol Biosynthesis TG(18:1(9Z)/22:6(4Z,7Z,10Z,13Z,16Z,19Z)/24:0) (SMP0075375); De Novo Triacylglycerol Biosynthesis TG(18:1(9Z)/22:6(4Z,7Z,10Z,13Z,16Z,19Z)/24:1(15Z)) (SMP0075376); De Novo Triacylglycerol Biosynthesis TG(18:1(9Z)/24:0/24:0) (SMP0075377); De Novo Triacylglycerol Biosynthesis TG(18:1(9Z)/24:0/24:1(15Z)) (SMP0075378); De Novo Triacylglycerol Biosynthesis TG(18:1(9Z)/24:1(15Z)/24:1(15Z)) (SMP0075379); De Novo Triacylglycerol Biosynthesis TG(18:2(9Z,12Z)/18:2(9Z,12Z)/18:2(9Z,12Z)) (SMP0075380); De Novo Triacylglycerol Biosynthesis TG(18:2(9Z,12Z)/18:2(9Z,12Z)/18:3(6Z,9Z,12Z)) (SMP0075381); De Novo Triacylglycerol Biosynthesis TG(18:2(9Z,12Z)/18:2(9Z,12Z)/18:3(9Z,12Z,15Z)) (SMP0075382); De Novo Triacylglycerol Biosynthesis TG(18:2(9Z,12Z)/18:2(9Z,12Z)/18:4(6Z,9Z,12Z,15Z)) (SMP0075383); De Novo Triacylglycerol Biosynthesis TG(18:2(9Z,12Z)/18:2(9Z,12Z)/20:0) (SMP0075384); De Novo Triacylglycerol Biosynthesis TG(18:2(9Z,12Z)/18:2(9Z,12Z)/20:1(11Z)) (SMP0075385); De Novo Triacylglycerol Biosynthesis TG(18:2(9Z,12Z)/18:2(9Z,12Z)/20:2(11Z,14Z)) (SMP0075386); De Novo Triacylglycerol Biosynthesis TG(18:2(9Z,12Z)/18:2(9Z,12Z)/20:3(5Z,8Z,11Z)) (SMP0075387); De Novo Triacylglycerol Biosynthesis TG(18:2(9Z,12Z)/18:2(9Z,12Z)/20:3(8Z,11Z,14Z)) (SMP0075388); De Novo Triacylglycerol Biosynthesis TG(18:2(9Z,12Z)/18:2(9Z,12Z)/20:4(5Z,8Z,11Z,14Z)) (SMP0075389); De Novo Triacylglycerol Biosynthesis TG(18:2(9Z,12Z)/18:2(9Z,12Z)/20:4(8Z,11Z,14Z,17Z)) (SMP0075390); De Novo Triacylglycerol Biosynthesis TG(18:2(9Z,12Z)/18:2(9Z,12Z)/20:5(5Z,8Z,11Z,14Z,17Z)) (SMP0075391); De Novo Triacylglycerol Biosynthesis TG(18:2(9Z,12Z)/18:2(9Z,12Z)/22:0) (SMP0075392); De Novo Triacylglycerol Biosynthesis TG(18:2(9Z,12Z)/18:2(9Z,12Z)/22:1(13Z)) (SMP0075393); De Novo Triacylglycerol Biosynthesis TG(18:2(9Z,12Z)/18:2(9Z,12Z)/22:2(13Z,16Z)) (SMP0075394); De Novo Triacylglycerol Biosynthesis TG(18:2(9Z,12Z)/18:2(9Z,12Z)/22:4(7Z,10Z,13Z,16Z)) (SMP0075395); De Novo Triacylglycerol Biosynthesis TG(18:2(9Z,12Z)/18:2(9Z,12Z)/22:5(4Z,7Z,10Z,13Z,16Z)) (SMP0075396); De Novo Triacylglycerol Biosynthesis TG(18:2(9Z,12Z)/18:2(9Z,12Z)/22:5(7Z,10Z,13Z,16Z,19Z)) (SMP0075397); De Novo Triacylglycerol Biosynthesis TG(18:2(9Z,12Z)/18:2(9Z,12Z)/22:6(4Z,7Z,10Z,13Z,16Z,19Z)) (SMP0075398); De Novo Triacylglycerol Biosynthesis TG(18:2(9Z,12Z)/18:2(9Z,12Z)/24:0) (SMP0075399); De Novo Triacylglycerol Biosynthesis TG(18:2(9Z,12Z)/18:2(9Z,12Z)/24:1(15Z)) (SMP0075400); De Novo Triacylglycerol Biosynthesis TG(18:2(9Z,12Z)/18:3(6Z,9Z,12Z)/18:3(6Z,9Z,12Z)) (SMP0075401); De Novo Triacylglycerol Biosynthesis TG(18:2(9Z,12Z)/18:3(6Z,9Z,12Z)/18:3(9Z,12Z,15Z)) (SMP0075402); De Novo Triacylglycerol Biosynthesis TG(18:2(9Z,12Z)/18:3(6Z,9Z,12Z)/18:4(6Z,9Z,12Z,15Z)) (SMP0075403); De Novo Triacylglycerol Biosynthesis TG(18:2(9Z,12Z)/18:3(6Z,9Z,12Z)/20:0) (SMP0075404); De Novo Triacylglycerol Biosynthesis TG(18:2(9Z,12Z)/18:3(6Z,9Z,12Z)/20:1(11Z)) (SMP0075405); De Novo Triacylglycerol Biosynthesis TG(18:2(9Z,12Z)/18:3(6Z,9Z,12Z)/20:2(11Z,14Z)) (SMP0075406); De Novo Triacylglycerol Biosynthesis TG(18:2(9Z,12Z)/18:3(6Z,9Z,12Z)/20:3(5Z,8Z,11Z)) (SMP0075407); De Novo Triacylglycerol Biosynthesis TG(18:2(9Z,12Z)/18:3(6Z,9Z,12Z)/20:3(8Z,11Z,14Z)) (SMP0075408); De Novo Triacylglycerol Biosynthesis TG(18:2(9Z,12Z)/18:3(6Z,9Z,12Z)/20:4(5Z,8Z,11Z,14Z)) (SMP0075409); De Novo Triacylglycerol Biosynthesis TG(18:2(9Z,12Z)/18:3(6Z,9Z,12Z)/20:4(8Z,11Z,14Z,17Z)) (SMP0075410); De Novo Triacylglycerol Biosynthesis TG(18:2(9Z,12Z)/18:3(6Z,9Z,12Z)/20:5(5Z,8Z,11Z,14Z,17Z)) (SMP0075411); De Novo Triacylglycerol Biosynthesis TG(18:2(9Z,12Z)/18:3(6Z,9Z,12Z)/22:0) (SMP0075412); De Novo Triacylglycerol Biosynthesis TG(18:2(9Z,12Z)/18:3(6Z,9Z,12Z)/22:1(13Z)) (SMP0075413); De Novo Triacylglycerol Biosynthesis TG(18:2(9Z,12Z)/18:3(6Z,9Z,12Z)/22:2(13Z,16Z)) (SMP0075414); De Novo Triacylglycerol Biosynthesis TG(18:2(9Z,12Z)/18:3(6Z,9Z,12Z)/22:4(7Z,10Z,13Z,16Z)) (SMP0075415); De Novo Triacylglycerol Biosynthesis TG(18:2(9Z,12Z)/18:3(6Z,9Z,12Z)/22:5(4Z,7Z,10Z,13Z,16Z)) (SMP0075416); De Novo Triacylglycerol Biosynthesis TG(18:2(9Z,12Z)/18:3(6Z,9Z,12Z)/22:5(7Z,10Z,13Z,16Z,19Z)) (SMP0075417); De Novo Triacylglycerol Biosynthesis TG(18:2(9Z,12Z)/18:3(6Z,9Z,12Z)/22:6(4Z,7Z,10Z,13Z,16Z,19Z)) (SMP0075418); De Novo Triacylglycerol Biosynthesis TG(18:2(9Z,12Z)/18:3(6Z,9Z,12Z)/24:0) (SMP0075419); De Novo Triacylglycerol Biosynthesis TG(18:2(9Z,12Z)/18:3(6Z,9Z,12Z)/24:1(15Z)) (SMP0075420); De Novo Triacylglycerol Biosynthesis TG(18:2(9Z,12Z)/18:3(9Z,12Z,15Z)/18:3(9Z,12Z,15Z)) (SMP0075421); De Novo Triacylglycerol Biosynthesis TG(18:2(9Z,12Z)/18:3(9Z,12Z,15Z)/18:4(6Z,9Z,12Z,15Z)) (SMP0075422); De Novo Triacylglycerol Biosynthesis TG(18:2(9Z,12Z)/18:3(9Z,12Z,15Z)/20:0) (SMP0075423); De Novo Triacylglycerol Biosynthesis TG(18:2(9Z,12Z)/18:3(9Z,12Z,15Z)/20:1(11Z)) (SMP0075424); De Novo Triacylglycerol Biosynthesis TG(18:2(9Z,12Z)/18:3(9Z,12Z,15Z)/20:2(11Z,14Z)) (SMP0075425); De Novo Triacylglycerol Biosynthesis TG(18:2(9Z,12Z)/18:3(9Z,12Z,15Z)/20:3(5Z,8Z,11Z)) (SMP0075426); De Novo Triacylglycerol Biosynthesis TG(18:2(9Z,12Z)/18:3(9Z,12Z,15Z)/20:3(8Z,11Z,14Z)) (SMP0075427); De Novo Triacylglycerol Biosynthesis TG(18:2(9Z,12Z)/18:3(9Z,12Z,15Z)/20:4(5Z,8Z,11Z,14Z)) (SMP0075428); De Novo Triacylglycerol Biosynthesis TG(18:2(9Z,12Z)/18:3(9Z,12Z,15Z)/20:4(8Z,11Z,14Z,17Z)) (SMP0075429); De Novo Triacylglycerol Biosynthesis TG(18:2(9Z,12Z)/18:3(9Z,12Z,15Z)/20:5(5Z,8Z,11Z,14Z,17Z)) (SMP0075430)

Protein: Dihydroxyacetone phosphate acyltransferase (gene GNPAT, UniProt A4IF87, BMDBP00212) (part 28 of 47)